# epimelibiose galactohydrolase
KEGG reaction R01329

Equation
Epimelibiose + H2O <=> D-Mannose + D-Galactose

Compounds
H2O (C00001, H2O)
D-Galactose (C00124, C6H12O6)
D-Mannose (C00159, C6H12O6)
Epimelibiose (C05400, C12H22O11)

Substrate-product pairs
D-Mannose / Epimelibiose (RC00059)
D-Galactose / Epimelibiose (RC00451)

Pathways
Galactose metabolism (map00052)

Enzymes
alpha-galactosidase (EC 3.2.1.22)

Orthologs
alpha-galactosidase (GLA, K01189): human GLA
alpha-galactosidase (melA, K07406): E. coli melA
alpha-galactosidase (galA, rafA, K07407): Arabidopsis AT3G56310, AGAL2, AGAL1

Comment
Same as: R06142
